MIR17 (microRNA 17)
Signalling relations curated in SPIKE. Organism: Homo sapiens.

Member of: mir-17 (family)
Upstream: MYC activates (+) MIR17 by transcription regulation [O'Donnell 2005, PMID 15944709]
Upstream: RUNX1 inhibits (-) MIR17 by transcription regulation [Fontana 2007, PMID 17589498]
Downstream: MIR17 inhibits (-) BCL2L11. Western blot [Doebele 2010, PMID 20299512]
Downstream: MIR17 inhibits (-) MAP3K12. Luciferase activity assay [Beveridge 2009, PMID 19666108]
Downstream: MIR17 inhibits (-) VIM. Luciferase activity assay [Zhang 2009, PMID 19771525]
Downstream: MIR17 inhibits (-) MEF2D. Luciferase activity assay [Beveridge 2009, PMID 19666108]
Downstream: MIR17 inhibits (-) JAK1. Luciferase activity assay [Doebele 2010, PMID 20299512]
Downstream: MIR17 inhibits (-) CDKN1A. phenotypic analysis of target gene [Braun 2008, PMID 19074875] [Doebele 2010, PMID 20299512] [Wan 2011, PMID 21741842]
Downstream: MIR17 inhibits (-) BCL2. Luciferase activity assay [Beveridge 2009, PMID 19666108]
Downstream: MIR17 inhibits (-) BMPR2. Luciferase activity assay [Brock 2009, PMID 19390056]
Downstream: MIR17 inhibits (-) CCND1. Luciferase activity assay [Yu 2008, PMID 18695042] [Deshpande 2009, PMID 19823025]
Downstream: MIR17 inhibits (-) VEGFA. activity assay [Ye 2008, PMID 18320040]
Downstream: MIR17 inhibits (-) CXCL8. ELISA [Yu 2010, PMID 20406904]
Downstream: MIR17 inhibits (-) S1PR1. phenotypic analysis of target gene [Doebele 2010, PMID 20299512]
Downstream: MIR17 inhibits (-) E2F1 [O'Donnell 2005, PMID 15944709]
Downstream: MIR17 inhibits (-) NCOA3 [Hossain 2006, PMID 16940181]
Downstream: MIR17 inhibits (-) RUNX1 [Fontana 2007, PMID 17589498]